Organism: Caldicellulosiruptor saccharolyticus (strain ATCC 43494 / DSM 8903 / Tp8T 6331)

Sub-pathway: CO(2) and NH(3) from urea (urease route)
Step 1 of 1: Urease subunit alpha, gene ureC (Csac_2467), UniProt A4XMA9, EC 3.5.1.5
  urea + 2 H2O + H(+) = hydrogencarbonate + 2 NH4(+) [RHEA:20557]
  Cofactors: Ni cation
  Location: Cytoplasm
  Evidence for the pathway: by sequence model

Pathway: urea degradation (nitrogen metabolism) in Caldicellulosiruptor saccharolyticus (strain ATCC 43494 / DSM 8903 / Tp8T 6331).
